Organism: Homo sapiens
Type: enzyme
EC: 3.1.3.48
Location: Membrane; Single-pass type I membrane protein
General function: Involved in phosphatase activity
Specific function: May be involved in both signal transduction and cellular adhesion in the CNS.
Domains: fn3 (PF00041), MAM (PF00629), Y_phosphatase (PF00102)

## Reactions
Protein tyrosine phosphate + Water = protein tyrosine + Phosphate (experimental data)

## Associated metabolites
Phosphate; Water

## Gene Ontology
Biological process: transmembrane receptor protein tyrosine kinase signaling pathway; homophilic cell adhesion
Cellular component: integral to membrane; plasma membrane; cell surface
Component: cell part; membrane
Function: phosphoric ester hydrolase activity; phosphatase activity; protein tyrosine phosphatase activity; phosphoprotein phosphatase activity; hydrolase activity, acting on ester bonds; hydrolase activity; catalytic activity
Molecular function: gamma-catenin binding; alpha-catenin binding; thiolester hydrolase activity; protein tyrosine phosphatase activity
Process: cellular metabolic process; phosphorus metabolic process; phosphate metabolic process; dephosphorylation; protein amino acid dephosphorylation; metabolic process

## References
PMID 11780052, PMID 18987736, PMID 9179496, PMID 9602027, PMID 11423001, PMID 11814386, PMID 15155950

Protein: Receptor-type tyrosine-protein phosphatase T (gene PTPRT, UniProt O14522, HMDBP08951, locus 20q12-q13); also called R-PTP-T, RPTP-rho, Receptor-type tyrosine-protein phosphatase rho